Polypeptide chain elongation in Escherichia coli O127:H6 (strain E2348/69 / EPEC)

Class: Protein biosynthesis

Member: Elongation factor P, gene efp (E2348C_4473), UniProt B7UPW7
  Location: Cytoplasm
  Function: Involved in peptide bond synthesis. Alleviates ribosome stalling that occurs when 3 or more consecutive Pro residues or the sequence PPG is present in a protein, possibly by augmenting the peptidyl transferase activity of the ribosome. Modification of Lys-34 is required for alleviation.
  Evidence for the pathway: by sequence model
Member: Elongation factor protein EfpL, gene efpL (E2348C_2318), UniProt B7UFI8
  Location: Cytoplasm
  Function: Involved in peptide bond synthesis. Alleviates ribosome stalling at di-proline-containing sequences; in rare cases stalled nascent peptides lacking di-Pro can also be rescued.
  Evidence for the pathway: by sequence model
